An enzyme

Reaction:
  an aldehyde + a quinone + H2O = a carboxylate + a quinol

Reactions in KEGG:
  PQQ + Acetaldehyde + H2O <=> PQQH2 + Acetate (R01019)
  PQQH2 + Propynoate <=> 2-Propynal + PQQ + H2O (R03535)
  Aldehyde + Quinone + H2O <=> Carboxylate + Hydroquinone (R10911)
  Aldehyde + Quinone + H2O <=> Fatty acid + Hydroquinone (R10912)

Substrates:
  aldehyde; quinone; H2O

Products:
  carboxylate; quinol

Pathways:
  Fatty acid degradation (map00071)
  Pyruvate metabolism (map00620)

The enzyme described above: aldehyde dehydrogenase (quinone)
EC 1.2.5.2
Class: Oxidoreductases > Acting on the aldehyde or oxo group of donors > With a quinone or similar compound as acceptor
Systematic name: aldehyde:quinone oxidoreductase
Also called: aldehyde dehydrogenase (acceptor)

Comment:
  Wide specificity; acts on straight-chain aldehydes up to C10, aromatic aldehydes, glyoxylate and glyceraldehyde. The enzymes contains a PQQ cofactor and multiple hemes that deliver the electrons to the membrane quinone pool.

History:
  EC 1.2.5.2 created 1983 as EC 1.2.99.3, modified 1989, transferred 2015 to EC 1.2.5.2

References:
  Ameyama M and Adachi O. Aldehyde dehydrogenase from acetic acid bacteria, membrane-bound. Methods Enzymol 89:491-497 (1982)
  Ameyama M et al. Purification and characterization of aldehyde dehydrogenase of Acetobacter aceti. Agric Biol Chem 45:1189-1890 (1981)
  Patel RN et al. Purification and properties of a heme-containing aldehyde dehydrogenase from Methylosinus trichosporium. Arch Biochem Biophys 203:654-62 (1980) PMID:6779711
  Gomez-Manzo S et al. Molecular and catalytic properties of the aldehyde dehydrogenase of Gluconacetobacter diazotrophicus, a quinoheme protein containing pyrroloquinoline quinone, cytochrome b, and cytochrome c. J Bacteriol 192:5718-24 (2010) PMID:20802042
